A mathematical model (Homo sapiens)

- 2(ErbB2)_P:GAP:(Shc_P):Grb2:Sos:(Ras:GDP) [endosomal membrane]: symbol c308; initial 0. 2(ErbB2)#P:GAP:(Shc#P):Grb2:Sos:(Ras:GDP) , endosomal membrane
- 2(ErbB2)_P:GAP:(Shc_P):Grb2:Sos [endosomal membrane]: symbol c305; initial 0. 2(ErbB2)#P:GAP:(Shc#P):Grb2:Sos , endosomal membrane
- 2(ErbB2)_P:GAP:(Shc_P):Grb2 [endosomal membrane]: symbol c302; initial 0. 2(ErbB2)#P:GAP:(Shc#P):Grb2 , endosomal membrane
- (ErbB1:ErbB4)_P:GAP:Grb2:Sos [endosomal membrane]: symbol c239; initial 0. (ErbB1:ErbB4)#P:GAP:Grb2:Sos , endosomal membrane
- (ErbB1:ErbB3)_P:GAP:Grb2:Sos [endosomal membrane]: symbol c238; initial 0. (ErbB1:ErbB3)#P:GAP:Grb2:Sos , endosomal membrane
- (ErbB1:ErbB2)_P:GAP:Grb2:Sos [endosomal membrane]: symbol c237; initial 0. (ErbB1:ErbB2)#P:GAP:Grb2:Sos , endosomal membrane
- (ErbB1:ErbB4)_P:GAP:Grb2:Sos:(Ras:GTP) [endosomal membrane]: symbol c257; initial 0. (ErbB1:ErbB4)#P:GAP:Grb2:Sos:(Ras:GTP) , endosomal membrane
- (ErbB1:ErbB3)_P:GAP:Grb2:Sos:(Ras:GTP) [endosomal membrane]: symbol c256; initial 0. (ErbB1:ErbB3)#P:GAP:Grb2:Sos:(Ras:GTP) , endosomal membrane
- (ErbB1:ErbB2)_P:GAP:Grb2:Sos:(Ras:GTP) [endosomal membrane]: symbol c255; initial 0. (ErbB1:ErbB2)#P:GAP:Grb2:Sos:(Ras:GTP) , endosomal membrane
- (ErbB1:ErbB4)_P:GAP:Grb2:Sos:(Ras:GDP) [endosomal membrane]: symbol c248; initial 0. (ErbB1:ErbB4)#P:GAP:Grb2:Sos:(Ras:GDP) , endosomal membrane
- (ErbB1:ErbB3)_P:GAP:Grb2:Sos:(Ras:GDP) [endosomal membrane]: symbol c247; initial 0. (ErbB1:ErbB3)#P:GAP:Grb2:Sos:(Ras:GDP) , endosomal membrane
- (ErbB1:ErbB2)_P:GAP:Grb2:Sos:(Ras:GDP) [endosomal membrane]: symbol c246; initial 0. (ErbB1:ErbB2)#P:GAP:Grb2:Sos:(Ras:GDP) , endosomal membrane
- (ErbB1:ErbB4)_P:GAP:Grb2 [endosomal membrane]: symbol c230; initial 0. (ErbB1:ErbB4)#P:GAP:Grb2 , endosomal membrane
- (ErbB1:ErbB3)_P:GAP:Grb2 [endosomal membrane]: symbol c229; initial 0. (ErbB1:ErbB3)#P:GAP:Grb2 , endosomal membrane
- (ErbB1:ErbB2)_P:GAP:Grb2 [endosomal membrane]: symbol c228; initial 0. (ErbB1:ErbB2)#P:GAP:Grb2 , endosomal membrane
- (ErbB1:ErbB4)_P:GAP:(Shc_P):Grb2:Sos:(Ras:GTP) [endosomal membrane]: symbol c221; initial 0. (ErbB1:ErbB4)#P:GAP:(Shc#P):Grb2:Sos:(Ras:GTP) , endosomal membrane
- (ErbB1:ErbB3)_P:GAP:(Shc_P):Grb2:Sos:(Ras:GTP) [endosomal membrane]: symbol c220; initial 0. (ErbB1:ErbB3)#P:GAP:(Shc#P):Grb2:Sos:(Ras:GTP) , endosomal membrane
- (ErbB1:ErbB2)_P:GAP:(Shc_P):Grb2:Sos:(Ras:GTP) [endosomal membrane]: symbol c219; initial 0. (ErbB1:ErbB2)#P:GAP:(Shc#P):Grb2:Sos:(Ras:GTP) , endosomal membrane
- (ErbB1:ErbB4)_P:GAP:(Shc_P):Grb2:Sos:(Ras:GDP) [endosomal membrane]: symbol c212; initial 0. (ErbB1:ErbB4)#P:GAP:(Shc#P):Grb2:Sos:(Ras:GDP) , endosomal membrane
- (ErbB1:ErbB3)_P:GAP:(Shc_P):Grb2:Sos:(Ras:GDP) [endosomal membrane]: symbol c211; initial 0. (ErbB1:ErbB3)#P:GAP:(Shc#P):Grb2:Sos:(Ras:GDP) , endosomal membrane
- (ErbB1:ErbB2)_P:GAP:(Shc_P):Grb2:Sos:(Ras:GDP) [endosomal membrane]: symbol c210; initial 0. (ErbB1:ErbB2)#P:GAP:(Shc#P):Grb2:Sos:(Ras:GDP) , endosomal membrane
- (ErbB1:ErbB4)_P:GAP:(Shc_P):Grb2:Sos [endosomal membrane]: symbol c203; initial 0. (ErbB1:ErbB4)#P:GAP:(Shc#P):Grb2:Sos , endosomal membrane
- (ErbB1:ErbB3)_P:GAP:(Shc_P):Grb2:Sos [endosomal membrane]: symbol c202; initial 0. (ErbB1:ErbB3)#P:GAP:(Shc#P):Grb2:Sos , endosomal membrane
- (ErbB1:ErbB2)_P:GAP:(Shc_P):Grb2:Sos [endosomal membrane]: symbol c201; initial 0. (ErbB1:ErbB2)#P:GAP:(Shc#P):Grb2:Sos , endosomal membrane
- (ErbB1:ErbB4)_P:GAP:(Shc_P):Grb2 [endosomal membrane]: symbol c194; initial 0. (ErbB1:ErbB4)#P:GAP:(Shc#P):Grb2 , endosomal membrane
- (ErbB1:ErbB3)_P:GAP:(Shc_P):Grb2 [endosomal membrane]: symbol c193; initial 0. (ErbB1:ErbB3)#P:GAP:(Shc#P):Grb2 , endosomal membrane
- (ErbB1:ErbB2)_P:GAP:(Shc_P):Grb2 [endosomal membrane]: symbol c192; initial 0. (ErbB1:ErbB2)#P:GAP:(Shc#P):Grb2 , endosomal membrane
- 2(EGF:ErbB1)_P:GAP:(Shc_P):Grb2:Sos:(Ras:GTP) [endosomal membrane]: symbol c68; initial 0. 2(EGF:ErbB1)#P:GAP:(Shc#P):Grb2:Sos:(Ras:GTP) , endosomal membrane
- 2(EGF:ErbB1)_P:GAP:(Shc_P):Grb2:Sos:(Ras:GDP) [endosomal membrane]: symbol c67; initial 0. 2(EGF:ErbB1)#P:GAP:(Shc#P):Grb2:Sos:(Ras:GDP) , endosomal membrane
- 2(EGF:ErbB1)_P:GAP:(Shc_P):Grb2:Sos [endosomal membrane]: symbol c66; initial 0. 2(EGF:ErbB1)#P:GAP:(Shc#P):Grb2:Sos , endosomal membrane
- 2(EGF:ErbB1)_P:GAP:(Shc_P):Grb2 [endosomal membrane]: symbol c65; initial 0. 2(EGF:ErbB1)#P:GAP:(Shc#P):Grb2 , endosomal membrane
- 2(EGF:ErbB1)_P:GAP:Grb2:Sos:(Ras:GTP) [endosomal membrane]: symbol c21; initial 0. 2(EGF:ErbB1)#P:GAP:Grb2:Sos:(Ras:GTP) , endosomal membrane
- 2(EGF:ErbB1)_P:GAP:Grb2:Sos:(Ras:GDP) [endosomal membrane]: symbol c20; initial 0. 2(EGF:ErbB1)#P:GAP:Grb2:Sos:(Ras:GDP) , endosomal membrane
- 2(EGF:ErbB1)_P:GAP:Grb2 [endosomal membrane]: symbol c18; initial 0. 2(EGF:ErbB1)#P:GAP:Grb2 , endosomal membrane
- 2(EGF:ErbB1)_P:GAP:Grb2:Sos [endosomal membrane]: symbol c19; initial 0. 2(EGF:ErbB1)#P:GAP:Grb2:Sos , endosomal membrane
- ErbB1:ATP [endosomal membrane]: symbol c6; initial 0. ErbB1:ATP , endosomal membrane
- 2(EGF:ErbB1)_P [plasma membrane]: symbol c5; initial 0. 2(EGF:ErbB1)#P , plasma membrane
- 2(EGF:ErbB1)_P [endosomal membrane]: symbol c8; initial 0. 2(EGF:ErbB1)#P , endosomal membrane
- 2(EGF:ErbB1)_P:GAP [plasma membrane]: symbol c15; initial 0. 2(EGF:ErbB1)#P:GAP , plasma membrane
- 2(EGF:ErbB1)_P:GAP [endosomal membrane]: symbol c17; initial 0. 2(EGF:ErbB1)#P:GAP , endosomal membrane
- 2(EGF:ErbB1)_P:GAP:Shc [plasma membrane]: symbol c32; initial 0. 2(EGF:ErbB1)#P:GAP:Shc , plasma membrane
- 2(EGF:ErbB1)_P:GAP:Shc [endosomal membrane]: symbol c63; initial 0. 2(EGF:ErbB1)#P:GAP:Shc , endosomal membrane
- 2(EGF:ErbB1)_P:GAP:(Shc_P) [plasma membrane]: symbol c33; initial 0. 2(EGF:ErbB1)#P:GAP:(Shc#P) , plasma membrane
- 2(EGF:ErbB1)_P:GAP:(Shc_P) [endosomal membrane]: symbol c64; initial 0. 2(EGF:ErbB1)#P:GAP:(Shc#P) , endosomal membrane
- (ErbB3:ErbB2)_P:GAP:Shc [plasma membrane]: symbol c347; initial 0. (ErbB3:ErbB2)#P:GAP:Shc , plasma membrane
- (ErbB3:ErbB2)_P:GAP:Shc [endosomal membrane]: symbol c349; initial 0. (ErbB3:ErbB2)#P:GAP:Shc , endosomal membrane
- (ErbB4:ErbB2)_P:GAP:Shc [plasma membrane]: symbol c348; initial 0. (ErbB4:ErbB2)#P:GAP:Shc , plasma membrane
- (ErbB4:ErbB2)_P:GAP:Shc [endosomal membrane]: symbol c350; initial 0. (ErbB4:ErbB2)#P:GAP:Shc , endosomal membrane
- (ErbB3:ErbB2)_P:GAP:(Shc_P) [plasma membrane]: symbol c351; initial 0. (ErbB3:ErbB2)#P:GAP:(Shc#P) , plasma membrane
- (ErbB3:ErbB2)_P:GAP:(Shc_P) [endosomal membrane]: symbol c353; initial 0. (ErbB3:ErbB2)#P:GAP:(Shc#P) , endosomal membrane
- ErbB2:Inh [endosomal membrane]: symbol c508; initial 0. ErbB2:Inh , endosomal membrane
- ErbB4:Inh [endosomal membrane]: symbol c512; initial 0. ErbB4:Inh , endosomal membrane
- (ErbB4:ErbB2)_P:GAP:(Shc_P) [plasma membrane]: symbol c354; initial 0. (ErbB4:ErbB2)#P:GAP:(Shc#P) , plasma membrane
- (ErbB4:ErbB2)_P:GAP:(Shc_P) [endosomal membrane]: symbol c356; initial 0. (ErbB4:ErbB2)#P:GAP:(Shc#P) , endosomal membrane
- (ErbB1:ErbB2)_P [plasma membrane]: symbol c148; initial 0. (ErbB1:ErbB2)#P , plasma membrane
- (ErbB1:ErbB2)_P [endosomal membrane]: symbol c162; initial 0. (ErbB1:ErbB2)#P , endosomal membrane
- (ErbB1:ErbB3)_P [plasma membrane]: symbol c149; initial 0. (ErbB1:ErbB3)#P , plasma membrane
- (ErbB1:ErbB3)_P [endosomal membrane]: symbol c163; initial 0. (ErbB1:ErbB3)#P , endosomal membrane
- (ErbB1:ErbB4)_P [plasma membrane]: symbol c150; initial 0. (ErbB1:ErbB4)#P , plasma membrane
- (ErbB1:ErbB4)_P [endosomal membrane]: symbol c164; initial 0. (ErbB1:ErbB4)#P , endosomal membrane
- 2(ErbB2)_P [plasma membrane]: symbol c289; initial 0. 2(ErbB2)#P , plasma membrane
- 2(ErbB2)_P [endosomal membrane]: symbol c290; initial 0. 2(ErbB2)#P , endosomal membrane
- (ErbB3:ErbB2)_P [endosomal membrane]: symbol c337; initial 0. (ErbB3:ErbB2)#P , endosomal membrane
- (ErbB4:ErbB2)_P [endosomal membrane]: symbol c338; initial 0. (ErbB4:ErbB2)#P , endosomal membrane
- 2(ErbB2)_P:GAP [plasma membrane]: symbol c291; initial 0. 2(ErbB2)#P:GAP , plasma membrane
- 2(ErbB2)_P:GAP [endosomal membrane]: symbol c293; initial 0. 2(ErbB2)#P:GAP , endosomal membrane
- 2(ErbB2)_P:GAP:Shc [plasma membrane]: symbol c294; initial 0. 2(ErbB2)#P:GAP:Shc , plasma membrane
- 2(ErbB2)_P:GAP:Shc [endosomal membrane]: symbol c296; initial 0. 2(ErbB2)#P:GAP:Shc , endosomal membrane
- 2(ErbB2)_P:GAP:(Shc_P) [plasma membrane]: symbol c297; initial 0. 2(ErbB2)#P:GAP:(Shc#P) , plasma membrane
- 2(ErbB2)_P:GAP:(Shc_P) [endosomal membrane]: symbol c299; initial 0. 2(ErbB2)#P:GAP:(Shc#P) , endosomal membrane
- GAP: symbol c14; in cytoplasm; initial 534751; UniProt P20936 RASA1; InterPro IPR001936. GAP , cytoplasm
- (ErbB1:ErbB2)_P:GAP [endosomal membrane]: symbol c165; initial 0. (ErbB1:ErbB2)#P:GAP , endosomal membrane
- (ErbB1:ErbB3)_P:GAP [endosomal membrane]: symbol c166; initial 0. (ErbB1:ErbB3)#P:GAP , endosomal membrane
- (ErbB1:ErbB4)_P:GAP [endosomal membrane]: symbol c167; initial 0. (ErbB1:ErbB4)#P:GAP , endosomal membrane
- (ErbB1:ErbB2)_P:GAP [plasma membrane]: symbol c151; initial 0. (ErbB1:ErbB2)#P:GAP , plasma membrane
- (ErbB1:ErbB3)_P:GAP [plasma membrane]: symbol c152; initial 0. (ErbB1:ErbB3)#P:GAP , plasma membrane
- (ErbB1:ErbB4)_P:GAP [plasma membrane]: symbol c153; initial 0. (ErbB1:ErbB4)#P:GAP , plasma membrane
- (ErbB3:ErbB2)_P:GAP [plasma membrane]: symbol c341; initial 0. (ErbB3:ErbB2)#P:GAP , plasma membrane
- (ErbB4:ErbB2)_P:GAP [plasma membrane]: symbol c344; initial 0. (ErbB4:ErbB2)#P:GAP , plasma membrane
- (ErbB3:ErbB2)_P:GAP [endosomal membrane]: symbol c343; initial 0. (ErbB3:ErbB2)#P:GAP , endosomal membrane
- (ErbB4:ErbB2)_P:GAP [endosomal membrane]: symbol c346; initial 0. (ErbB4:ErbB2)#P:GAP , endosomal membrane
- EGF [endosomes]: symbol c16; initial 0; UniProt P01133 EGF; GO:0005154. EGF , endosomes
- HRG [endosomes]: symbol c515; initial 0; fixed; UniProt Q02297 NRG1; InterPro IPR018250. HRG , endosomes
- (HRG:ErbB3): symbol c157; in endosomal membrane; initial 0. (HRG:ErbB3) , endosomal membrane
- Grb2: symbol c22; in cytoplasm; initial 1264.91; UniProt P62993 GRB2. Grb2 , cytoplasm
- (Shc_P): symbol c40; in cytoplasm; initial 0. (Shc#P) , cytoplasm
- (Shc_P):Grb2: symbol c39; in cytoplasm; initial 0. (Shc#P):Grb2 , cytoplasm
- (ErbB1:ErbB2)_P:GAP:(Shc_P) [plasma membrane]: symbol c180; initial 0. (ErbB1:ErbB2)#P:GAP:(Shc#P) , plasma membrane
- (ErbB1:ErbB3)_P:GAP:(Shc_P) [plasma membrane]: symbol c181; initial 0. (ErbB1:ErbB3)#P:GAP:(Shc#P) , plasma membrane
- (ErbB1:ErbB4)_P:GAP:(Shc_P) [plasma membrane]: symbol c182; initial 0. (ErbB1:ErbB4)#P:GAP:(Shc#P) , plasma membrane
- (ErbB1:ErbB2)_P:GAP:(Shc_P) [endosomal membrane]: symbol c183; initial 0. (ErbB1:ErbB2)#P:GAP:(Shc#P) , endosomal membrane
- (ErbB1:ErbB3)_P:GAP:(Shc_P) [endosomal membrane]: symbol c184; initial 0. (ErbB1:ErbB3)#P:GAP:(Shc#P) , endosomal membrane
- (ErbB1:ErbB4)_P:GAP:(Shc_P) [endosomal membrane]: symbol c185; initial 0. (ErbB1:ErbB4)#P:GAP:(Shc#P) , endosomal membrane
- Sos: symbol c24; in cytoplasm; initial 0; UniProt Q07889 SOS1. Sos , cytoplasm
- Ras:GDP: symbol c26; in cytoplasm; initial 58095.2. Ras:GDP , cytoplasm
- Ras:GTP: symbol c28; in cytoplasm; initial 0. Ras:GTP , cytoplasm
- (Ras:GTP)_i: symbol c69; in cytoplasm; initial 0. (Ras:GTP)_i , cytoplasm
- Ras_activated:GTP: symbol c43; in cytoplasm; initial 0. Ras_activated:GTP , cytoplasm
- (Ras_activated:GTP)_i: symbol c71; in cytoplasm; initial 0. (Ras_activated:GTP)_i , cytoplasm
- Shc: symbol c31; in cytoplasm; initial 1.1e+06; UniProt P98077 SHC2. Shc , cytoplasm
- (ErbB1:ErbB2)_P:GAP:Shc [plasma membrane]: symbol c171; initial 0. (ErbB1:ErbB2)#P:GAP:Shc , plasma membrane
- (ErbB1:ErbB3)_P:GAP:Shc [plasma membrane]: symbol c172; initial 0. (ErbB1:ErbB3)#P:GAP:Shc , plasma membrane
- (ErbB1:ErbB4)_P:GAP:Shc [plasma membrane]: symbol c173; initial 0. (ErbB1:ErbB4)#P:GAP:Shc , plasma membrane
- (ErbB1:ErbB2)_P:GAP:Shc [endosomal membrane]: symbol c174; initial 0. (ErbB1:ErbB2)#P:GAP:Shc , endosomal membrane
- (ErbB1:ErbB3)_P:GAP:Shc [endosomal membrane]: symbol c175; initial 0. (ErbB1:ErbB3)#P:GAP:Shc , endosomal membrane
- (ErbB1:ErbB4)_P:GAP:Shc [endosomal membrane]: symbol c176; initial 0. (ErbB1:ErbB4)#P:GAP:Shc , endosomal membrane
- Raf: symbol c41; in cytoplasm; initial 71131.2; UniProt P04049 RAF1. Raf , cytoplasm
- Raf:Ras:GTP: symbol c42; in cytoplasm; initial 0. Raf:Ras:GTP , cytoplasm
- (Raf:Ras:GTP)_i: symbol c70; in cytoplasm; initial 0. (Raf:Ras:GTP)_i , cytoplasm
- (Raf_P)_i: symbol c72; in cytoplasm; initial 0. (Raf#P)_i , cytoplasm
- Raf_P: symbol c45; in cytoplasm; initial 0. Raf#P , cytoplasm
- (Shc_P):Grb2:Sos: symbol c38; in cytoplasm; initial 0. (Shc#P):Grb2:Sos , cytoplasm
- Grb2:Sos: symbol c30; in cytoplasm; initial 8.8914e+07. Grb2:Sos , cytoplasm
- Pase1: symbol c44; in cytoplasm; initial 50000; UniProt P28562 DUSP1. Pase1 , cytoplasm
- (Raf_P:Pase1)_i: symbol c73; in cytoplasm; initial 0. (Raf#P:Pase1)_i , cytoplasm
- Raf_P:Pase1: symbol c46; in cytoplasm; initial 0. Raf#P:Pase1 , cytoplasm
- (MEK_P)_i: symbol c75; in cytoplasm; initial 0. (MEK#P)_i , cytoplasm
- (MEK_P:Raf_P)_i: symbol c76; in cytoplasm; initial 0. (MEK#P:Raf#P)_i , cytoplasm
- MEK: symbol c47; in cytoplasm; initial 3.02e+06; UniProt A4QPA9; UniProt Q02750 MAP2K1. MEK , cytoplasm
- (MEK:Raf_P)_i: symbol c74; in cytoplasm; initial 0. (MEK:Raf#P)_i , cytoplasm
- MEK:Raf_P: symbol c48; in cytoplasm; initial 0. MEK:Raf#P , cytoplasm
- MEK_P: symbol c49; in cytoplasm; initial 0. MEK#P , cytoplasm
- MEK_P:Raf_P: symbol c50; in cytoplasm; initial 0. MEK#P:Raf#P , cytoplasm
- MEK_PP: symbol c51; in cytoplasm; initial 0. MEK#P#P , cytoplasm
- (MEK_PP)_i: symbol c77; in cytoplasm; initial 0. (MEK#P#P)_i , cytoplasm
- Pase2: symbol c53; in cytoplasm; initial 124480; UniProt Q13115 DUSP4. Pase2 , cytoplasm
- (MEK_PP:Pase2)_i: symbol c78; in cytoplasm; initial 0. (MEK#P#P:Pase2)_i , cytoplasm
- MEK_PP:Pase2: symbol c52; in cytoplasm; initial 0. MEK#P#P:Pase2 , cytoplasm
- MEK_P:Pase2: symbol c54; in cytoplasm; initial 0. MEK#P:Pase2 , cytoplasm
- (MEK_P:Pase2)_i: symbol c79; in cytoplasm; initial 0. (MEK#P:Pase2)_i , cytoplasm
- ERK: symbol c55; in cytoplasm; initial 695000; UniProt P28482 MAPK1. ERK , cytoplasm
- ERK:MEK_PP: symbol c56; in cytoplasm; initial 0. ERK:MEK#P#P , cytoplasm
- ERK_P: symbol c57; in cytoplasm; initial 0. ERK#P , cytoplasm
- ERK_P:MEK_PP: symbol c58; in cytoplasm; initial 0. ERK#P:MEK#P#P , cytoplasm
- MEK_PP:ERK: symbol c80; in cytoplasm; initial 0. MEK#P#P:ERK , cytoplasm
- (ERK_P)_i: symbol c81; in cytoplasm; initial 0. (ERK#P)_i , cytoplasm
- MEK_PP:ERK_P: symbol c82; in cytoplasm; initial 0. MEK#P#P:ERK#P , cytoplasm
- ERK_PP: symbol c59; in cytoplasm; initial 0. ERK#P#P , cytoplasm
- (ERK_PP)_i: symbol c83; in cytoplasm; initial 0. (ERK#P#P)_i , cytoplasm
- Pase3: symbol c60; in cytoplasm; initial 16870.2; UniProt Q16828 DUSP6. Pase3 , cytoplasm
- ERK_PP:Pase3: symbol c61; in cytoplasm; initial 0. ERK#P#P:Pase3 , cytoplasm
- (ERK_PP:Pase3)_i: symbol c84; in cytoplasm; initial 0. (ERK#P#P:Pase3)_i , cytoplasm
- ERK_P:Pase3: symbol c62; in cytoplasm; initial 0. ERK#P:Pase3 , cytoplasm
- (ERK_P:Pase3)_i: symbol c85; in cytoplasm; initial 0. (ERK#P:Pase3)_i , cytoplasm
- R_degraded: symbol c86; in lysosomes; initial 0. R_degraded , lysosomes
- 2(ErbB2): symbol c425; in endosomal membrane; initial 0. 2(ErbB2) , endosomal membrane
- EGF_degraded: symbol c13; in lysosomes; initial 0. EGF_degraded , lysosomes
- (HRG:ErbB3:ErbB1) [endosomal membrane]: symbol c518; initial 0. (HRG:ErbB3:ErbB1) , endosomal membrane
- (HRG:ErbB4:ErbB1) [endosomal membrane]: symbol c519; initial 0. (HRG:ErbB4:ErbB1) , endosomal membrane
- (ErbB3:ErbB2): symbol c339; in endosomal membrane; initial 0. (ErbB3:ErbB2) , endosomal membrane
- (ErbB4:ErbB2): symbol c340; in endosomal membrane; initial 0. (ErbB4:ErbB2) , endosomal membrane
- 2(EGF:ErbB1)_P:GAP:Grb2:Sos:(ERK_PP) [plasma membrane]: symbol c95; initial 0. 2(EGF:ErbB1)#P:GAP:Grb2:Sos:(ERK#P#P) , plasma membrane
- 2(EGF:ErbB1)_P:GAP:Grb2:Sos:(ERK_PP) [endosomal membrane]: symbol c96; initial 0. 2(EGF:ErbB1)#P:GAP:Grb2:Sos:(ERK#P#P) , endosomal membrane
- 2(EGF:ErbB1)_P:GAP:(Shc_P):Grb2:Sos:ERK_PP: symbol c97; in plasma membrane; initial 0. 2(EGF:ErbB1)#P:GAP:(Shc#P):Grb2:Sos:ERK#P#P , plasma membrane
- 2(EGF:ErbB1)_P:GAP:(Shc_P):Grb2:Sos:(ERK_PP): symbol c98; in endosomal membrane; initial 0. 2(EGF:ErbB1)#P:GAP:(Shc#P):Grb2:Sos:(ERK#P#P) , endosomal membrane
- (ERK_PP):Sos: symbol c101; in cytoplasm; initial 0. (ERK#P#P):Sos , cytoplasm
- ((ERK_PP):Sos)_i: symbol c102; in cytoplasm; initial 0. ((ERK#P#P):Sos)_i , cytoplasm
- 2(EGF:ErbB1)_P:GAP:Grb2:Sos_P: symbol c99; in plasma membrane; initial 0. 2(EGF:ErbB1)#P:GAP:Grb2:Sos#P , plasma membrane
- 2(EGF:ErbB1)_P:GAP:(Shc_P):Grb2:(Sos_P) [plasma membrane]: symbol c419; initial 0. 2(EGF:ErbB1)#P:GAP:(Shc#P):Grb2:(Sos#P) , plasma membrane
- Sos_P: symbol c103; in cytoplasm; initial 0. Sos#P , cytoplasm
- 2(EGF:ErbB1)_P:GAP:Grb2:(Sos_P): symbol c100; in endosomal membrane; initial 0. 2(EGF:ErbB1)#P:GAP:Grb2:(Sos#P) , endosomal membrane
- 2(EGF:ErbB1)_P:GAP:(Shc_P):Grb2:(Sos_P) [endosomal membrane]: symbol c420; initial 0. 2(EGF:ErbB1)#P:GAP:(Shc#P):Grb2:(Sos#P) , endosomal membrane
- PI3K [cytoplasm]: symbol c287; initial 3.55656e+07; UniProt P42336 PIK3CA; UniProt P27986 PIK3R1; UniProt O00459 PIK3R2; UniProt P42338 PIK3CB; Reactome REACT_4240.1. PI3K , cytoplasm
- 2(EGF:ErbB1)_P:GAP:Grb2:(Gab1_P#): symbol c486; in plasma membrane; initial 0. 2(EGF:ErbB1)#P:GAP:Grb2:(Gab1#P##) , plasma membrane
- 2(EGF:ErbB1)_P:GAP:Grb2:Gab1_P:PI3K: symbol c104; in plasma membrane; initial 0. 2(EGF:ErbB1)#P:GAP:Grb2:Gab1#P:PI3K , plasma membrane
- (ErbB1:ErbB4)_P:GAP:Grb2:Gab1_P [plasma membrane]: symbol c447; initial 0. (ErbB1:ErbB4)#P:GAP:Grb2:Gab1#P , plasma membrane
- (ErbB1:ErbB4)_P:GAP:Grb2:Gab1_P:PI3K: symbol c263; in plasma membrane; initial 0. (ErbB1:ErbB4)#P:GAP:Grb2:Gab1#P:PI3K , plasma membrane
- (ErbB1:ErbB2)_P:GAP:Grb2:Gab1_P: symbol c445; in plasma membrane; initial 0. (ErbB1:ErbB2)#P:GAP:Grb2:Gab1#P , plasma membrane
- (ErbB1:ErbB2)_P:GAP:Grb2:Gab1_P:PI3K: symbol c261; in plasma membrane; initial 0. (ErbB1:ErbB2)#P:GAP:Grb2:Gab1#P:PI3K , plasma membrane
- (ErbB1:ErbB3)_P:GAP:Grb2:Gab1_P [plasma membrane]: symbol c446; initial 0. (ErbB1:ErbB3)#P:GAP:Grb2:Gab1#P , plasma membrane
- (ErbB1:ErbB3)_P:GAP:Grb2:Gab1_P:PI3K: symbol c262; in plasma membrane; initial 0. (ErbB1:ErbB3)#P:GAP:Grb2:Gab1#P:PI3K , plasma membrane
- 2(ErbB2)_P:GAP:Grb2:Gab1_P: symbol c454; in plasma membrane; initial 0. 2(ErbB2)#P:GAP:Grb2:Gab1#P , plasma membrane
- 2(ErbB2)_P:GAP:Grb2:Gab1_P:PI3K: symbol c324; in plasma membrane; initial 0. 2(ErbB2)#P:GAP:Grb2:Gab1#P:PI3K , plasma membrane
- (ErbB3:ErbB2)_P:GAP:Grb2:Gab1_P: symbol c457; in plasma membrane; initial 0. (ErbB3:ErbB2)#P:GAP:Grb2:Gab1#P , plasma membrane
- (ErbB3:ErbB2)_P:GAP:Grb2:Gab1_P:PI3K: symbol c405; in plasma membrane; initial 0. (ErbB3:ErbB2)#P:GAP:Grb2:Gab1#P:PI3K , plasma membrane
- (ErbB4:ErbB2)_P:GAP:Grb2:Gab1_P: symbol c460; in plasma membrane; initial 0. (ErbB4:ErbB2)#P:GAP:Grb2:Gab1#P , plasma membrane
- (ErbB4:ErbB2)_P:GAP:Grb2:Gab1_P:PI3K: symbol c408; in plasma membrane; initial 0. (ErbB4:ErbB2)#P:GAP:Grb2:Gab1#P:PI3K , plasma membrane
- PIP3: symbol c106; in cytoplasm; initial 0; CHEBI:16618. PIP3 , cytoplasm
- (ErbB3:ErbB2)_P:GAP:Grb2:Gab1_P:PI3K:PIP2: symbol c453; in plasma membrane; initial 0. (ErbB3:ErbB2)#P:GAP:Grb2:Gab1#P:PI3K:PIP2 , plasma membrane
- 2(ErbB2)_P:GAP:Grb2:Gab1_P:PI3K:PIP2: symbol c452; in plasma membrane; initial 0. 2(ErbB2)#P:GAP:Grb2:Gab1#P:PI3K:PIP2 , plasma membrane
- 2(EGF:ErbB1)_P:GAP:Grb2:Gab1_P:PI3K:PIP2: symbol c448; in plasma membrane; initial 0. 2(EGF:ErbB1)#P:GAP:Grb2:Gab1#P:PI3K:PIP2 , plasma membrane
- (ErbB1:ErbB2)_P:GAP:Grb2:Gab1_P:PI3K:PIP2: symbol c449; in plasma membrane; initial 0. (ErbB1:ErbB2)#P:GAP:Grb2:Gab1#P:PI3K:PIP2 , plasma membrane
- (ErbB1:ErbB3)_P:GAP:Grb2:Gab1_P:PI3K:PIP2: symbol c450; in plasma membrane; initial 0. (ErbB1:ErbB3)#P:GAP:Grb2:Gab1#P:PI3K:PIP2 , plasma membrane
- (ErbB1:ErbB4)_P:GAP:Grb2:Gab1_P:PI3K:PIP2: symbol c451; in plasma membrane; initial 0. (ErbB1:ErbB4)#P:GAP:Grb2:Gab1#P:PI3K:PIP2 , plasma membrane
- (ErbB3:ErbB2)_P:GAP:Grb2:Gab1_P:PI3K:(PIP2)2: symbol c467; in plasma membrane; initial 0. (ErbB3:ErbB2)#P:GAP:Grb2:Gab1#P:PI3K:(PIP2)2 , plasma membrane
- (ErbB3:ErbB2)_P:GAP:Grb2:Gab1_P:PI3K:(PIP2)3: symbol c468; in plasma membrane; initial 0. (ErbB3:ErbB2)#P:GAP:Grb2:Gab1#P:PI3K:(PIP2)3 , plasma membrane
- (ErbB3:ErbB2)_P:GAP:Grb2:Gab1_P:PI3K:(PIP2)4: symbol c469; in plasma membrane; initial 0. (ErbB3:ErbB2)#P:GAP:Grb2:Gab1#P:PI3K:(PIP2)4 , plasma membrane
- (ErbB3:ErbB2)_P:GAP:Grb2:Gab1_P:PI3K:(PIP2)5: symbol c470; in plasma membrane; initial 0. (ErbB3:ErbB2)#P:GAP:Grb2:Gab1#P:PI3K:(PIP2)5 , plasma membrane
- (ErbB3:ErbB2)_P:GAP:Grb2:Gab1_P:PI3K:(PIP2)6: symbol c471; in plasma membrane; initial 0. (ErbB3:ErbB2)#P:GAP:Grb2:Gab1#P:PI3K:(PIP2)6 , plasma membrane
- AKT: symbol c107; in cytoplasm; initial 905000; UniProt P31749 AKT1. AKT , cytoplasm
- PIP3:AKT: symbol c108; in cytoplasm; initial 0. PIP3:AKT , cytoplasm
- AKT_P: symbol c112; in cytoplasm; initial 0. AKT#P , cytoplasm
- PIP3:AKT_P: symbol c495; in cytoplasm; initial 0. PIP3:AKT#P , cytoplasm
- PDK1: symbol c109; in cytoplasm; initial 3.00416e+08; UniProt O15530 PDPK1. PDK1 , cytoplasm
- PIP3:AKT_P:PDK1: symbol c496; in cytoplasm; initial 0. PIP3:AKT#P:PDK1 , cytoplasm
- PIP3:AKT:PDK1: symbol c110; in cytoplasm; initial 0. PIP3:AKT:PDK1 , cytoplasm
- PIP3:PDK1: symbol c111; in cytoplasm; initial 0. PIP3:PDK1 , cytoplasm
- AKT:P:P: symbol c497; in cytoplasm; initial 0. AKT:P:P , cytoplasm
- Pase4: symbol c113; in cytoplasm; initial 450000; UniProt Q13115 DUSP4. Pase4 , cytoplasm
- AKT:P:P:Pase4: symbol c498; in cytoplasm; initial 0. AKT:P:P:Pase4 , cytoplasm
- AKT_P:Pase4: symbol c114; in cytoplasm; initial 0. AKT#P:Pase4 , cytoplasm
- RTK_Pase: symbol c280; in cytoplasm; initial 70000. RTK_Pase , cytoplasm
- (ErbB1:ErbB3)_P:RTK_Pase: symbol c281; in endosomal membrane; initial 0. (ErbB1:ErbB3)#P:RTK_Pase , endosomal membrane
- (ErbB1:ErbB4)_P:RTK_Pase: symbol c282; in endosomal membrane; initial 0. (ErbB1:ErbB4)#P:RTK_Pase , endosomal membrane
- 2(EGF:ErbB1)_P:RTK_Pase: symbol c415; in endosomal membrane; initial 0. 2(EGF:ErbB1)#P:RTK_Pase , endosomal membrane
- 2(ErbB2)_P:RTK_Pase: symbol c283; in endosomal membrane; initial 0. 2(ErbB2)#P:RTK_Pase , endosomal membrane
- (ErbB2:ErbB3)_P:RTK_Pase: symbol c417; in endosomal membrane; initial 0. (ErbB2:ErbB3)#P:RTK_Pase , endosomal membrane
- (ErbB2:ErbB4)_P:RTK_Pase: symbol c418; in endosomal membrane; initial 0. (ErbB2:ErbB4)#P:RTK_Pase , endosomal membrane
- (ErbB1:ErbB2)_P:RTK_Pase: symbol c416; in endosomal membrane; initial 0. (ErbB1:ErbB2)#P:RTK_Pase , endosomal membrane
- ErbB2_P: symbol c87; in plasma membrane; initial 0. ErbB2#P , plasma membrane
- ErbB1: symbol c531; in plasma membrane; initial 1.08e+06. ErbB1 , plasma membrane
- Inh: symbol c285; in medium; initial 0; fixed; CHEBI:49603; GO:0030293. Inh , medium
- EGF:ErbB1_P: symbol c330; in plasma membrane; initial 0. EGF:ErbB1#P , plasma membrane
- ErbB3_P: symbol c331; in plasma membrane; initial 0. ErbB3#P , plasma membrane
- ErbB4_P: symbol c332; in plasma membrane; initial 0. ErbB4#P , plasma membrane
- ErbB2:ErbB2:Inh: symbol c509; in plasma membrane; initial 0. ErbB2:ErbB2:Inh , plasma membrane
- ErbB3:ErbB2:Inh: symbol c510; in plasma membrane; initial 0. ErbB3:ErbB2:Inh , plasma membrane
- ErbB4:ErbB2:Inh: symbol c511; in plasma membrane; initial 0. ErbB4:ErbB2:Inh , plasma membrane
- ErbB4:Inh:ErbB2: symbol c513; in plasma membrane; initial 0. ErbB4:Inh:ErbB2 , plasma membrane
- Shp: symbol c461; in cytoplasm; initial 2213.59. Shp , cytoplasm
- PIP2: symbol c444; in cytoplasm; initial 393639. PIP2 , cytoplasm
- PIP3:Shp: symbol c462; in cytoplasm; initial 0; CHEBI:16618. PIP3:Shp , cytoplasm
- PTEN: symbol c279; in cytoplasm; initial 56100.9. PTEN , cytoplasm
- PIP3:PTEN: symbol c482; in cytoplasm; initial 0. PIP3:PTEN , cytoplasm
- Gab1: symbol c426; in cytoplasm; initial 94868.3. Gab1 , cytoplasm
- PI3K [cytoplasm]: symbol c455; initial 0; UniProt P42338 PIK3CB; UniProt O00459 PIK3R2; UniProt P27986 PIK3R1; UniProt P42336 PIK3CA; Reactome REACT_4240.1. PI3K , cytoplasm
- Shp2: symbol c463; in cytoplasm; initial 1e+06; UniProt Q06124 PTPN11. Shp2 , cytoplasm
- (ErbB1:ErbB2)_P:GAP:Grb2:Gab1_P:Shp2: symbol c464; in plasma membrane; initial 0. (ErbB1:ErbB2)#P:GAP:Grb2:Gab1#P:Shp2 , plasma membrane
- (ErbB1:ErbB3)_P:GAP:Grb2:Gab1_P:Shp2: symbol c465; in plasma membrane; initial 0. (ErbB1:ErbB3)#P:GAP:Grb2:Gab1#P:Shp2 , plasma membrane
- (ErbB1:ErbB4)_P:GAP:Grb2:Gab1_P:Shp2: symbol c466; in plasma membrane; initial 0. (ErbB1:ErbB4)#P:GAP:Grb2:Gab1#P:Shp2 , plasma membrane
- 2(ErbB2)_P:GAP:Grb2:Gab1_P:Shp2: symbol c473; in plasma membrane; initial 0. 2(ErbB2)#P:GAP:Grb2:Gab1#P:Shp2 , plasma membrane
- (ErbB3:ErbB2)_P:GAP:Grb2:Gab1_P:Shp2: symbol c476; in plasma membrane; initial 0. (ErbB3:ErbB2)#P:GAP:Grb2:Gab1#P:Shp2 , plasma membrane
- (ErbB4:ErbB2)_P:GAP:Grb2:Gab1_P:Shp2: symbol c479; in plasma membrane; initial 0. (ErbB4:ErbB2)#P:GAP:Grb2:Gab1#P:Shp2 , plasma membrane
- 2(EGF:ErbB1)_P:GAP:Grb2:(Gab1_P):Shp2: symbol c489; in plasma membrane; initial 0. 2(EGF:ErbB1)#P:GAP:Grb2:(Gab1#P):Shp2 , plasma membrane
- 2(EGF:ErbB1)_P:GAP:Grb2:(Gab1_P):ERK_PP: symbol c431; in plasma membrane; initial 0. 2(EGF:ErbB1)#P:GAP:Grb2:(Gab1#P):ERK#P#P , plasma membrane
- 2(EGF:ErbB1)_P:GAP:Grb2:(Gab1_P):ERK_PP_i: symbol c432; in plasma membrane; initial 0. 2(EGF:ErbB1)#P:GAP:Grb2:(Gab1#P):ERK#P#P_i , plasma membrane
- (ErbB1:ErbB2)_P:GAP:Grb2:Gab1_P:ERK_PP: symbol c433; in plasma membrane; initial 0. (ErbB1:ErbB2)#P:GAP:Grb2:Gab1#P:ERK#P#P , plasma membrane
- (ErbB1:ErbB2)_P:GAP:Grb2:Gab1_P:ERK_PP_i: symbol c434; in plasma membrane; initial 0. (ErbB1:ErbB2)#P:GAP:Grb2:Gab1#P:ERK#P#P_i , plasma membrane
- (ErbB1:ErbB3)_P:GAP:Grb2:Gab1_P:ERK_PP: symbol c435; in plasma membrane; initial 0. (ErbB1:ErbB3)#P:GAP:Grb2:Gab1#P:ERK#P#P , plasma membrane
- (ErbB1:ErbB3)_P:GAP:Grb2:Gab1_P:ERK_PP_i: symbol c437; in endosomes; initial 0. (ErbB1:ErbB3)#P:GAP:Grb2:Gab1#P:ERK#P#P_i , endosomes
- (ErbB1:ErbB4)_P:GAP:Grb2:Gab1_P_ERK_PP: symbol c438; in endosomes; initial 0. (ErbB1:ErbB4)#P:GAP:Grb2:Gab1#P_ERK#P#P , endosomes
- (ErbB1:ErbB4)_P:GAP:Grb2:Gab1_P:ERK_PP_i: symbol c440; in endosomes; initial 0. (ErbB1:ErbB4)#P:GAP:Grb2:Gab1#P:ERK#P#P_i , endosomes
- 2(ErbB2)_P:GAP:Grb2:Gab1_P:ERK_PP: symbol c474; in plasma membrane; initial 0. 2(ErbB2)#P:GAP:Grb2:Gab1#P:ERK#P#P , plasma membrane
- 2(ErbB2)_P:GAP:Grb2:Gab1_P:ERK_PP_i: symbol c475; in plasma membrane; initial 0. 2(ErbB2)#P:GAP:Grb2:Gab1#P:ERK#P#P_i , plasma membrane
- (ErbB3:ErbB2)_P:GAP:Grb2:Gab1_P:ERK_PP: symbol c477; in plasma membrane; initial 0. (ErbB3:ErbB2)#P:GAP:Grb2:Gab1#P:ERK#P#P , plasma membrane
- (ErbB3:ErbB2)_P:GAP:Grb2:Gab1_P:ERK_PP_i: symbol c478; in plasma membrane; initial 0. (ErbB3:ErbB2)#P:GAP:Grb2:Gab1#P:ERK#P#P_i , plasma membrane
- (ErbB4:ErbB2)_P:GAP:Grb2:Gab1_P:ERK_PP: symbol c480; in plasma membrane; initial 0. (ErbB4:ErbB2)#P:GAP:Grb2:Gab1#P:ERK#P#P , plasma membrane
- (ErbB4:ErbB2)_P:GAP:Grb2:Gab1_P:ERK_PP_i: symbol c481; in plasma membrane; initial 0. (ErbB4:ErbB2)#P:GAP:Grb2:Gab1#P:ERK#P#P_i , plasma membrane
- ErbB3/4:ErbB2:Gab1_P#: symbol c491; in plasma membrane; initial 0. ErbB3/4:ErbB2:Gab1#P## , plasma membrane
- 2(ErbB2)2:Gab1_P#: symbol c490; in plasma membrane; initial 0. 2(ErbB2)2:Gab1#P## , plasma membrane

This is Chen2009 - ErbB Signaling (BioModels BIOMD0000000255).

Organism: Homo sapiens
Publication: PMID 19156131
Annotated as: GO:0007265, GO:0000165, Reactome REACT_9417.3, GO:0007173

This is A431 IERMv1.0 model described in the article
Input-output behavior of ErbB signaling pathways as revealed by a mass action model trained against dynamic data.
William W Chen, Birgit Schoeberl, Paul J Jasper, Mario Niepel, Ulrik B Nielsen, Douglas A Lauffenburger and Peter K Sorger. Molecular Systems Biology 2009; 5:239. PMID: 19156131 , DOI: 10.1038/msb.2008.74
Abstract:
The ErbB signaling pathways, which regulate diverse physiological responses such as cell survival, proliferation and motility, have been subjected to extensive molecular analysis. Nonetheless, it remains poorly understood how different ligands induce different responses and how this is affected by oncogenic mutations. To quantify signal flow through ErbB-activated pathways we have constructed, trained and analyzed a mass action model of immediate-early signaling involving ErbB1-4 receptors (EGFR, HER2/Neu2, ErbB3 and ErbB4), and the MAPK and PI3K/Akt cascades. We find that parameter sensitivity is strongly dependent on the feature (e.g. ERK or Akt activation) or condition (e.g. EGF or heregulin stimulation) under examination and that this context dependence is informative with respect to mechanisms of signal propagation. Modeling predicts log-linear amplification so that significant ERK and Akt activation is observed at ligand concentrations far below the K(d) for receptor binding. However, MAPK and Akt modules isolated from the ErbB model continue to exhibit switch-like responses. Thus, key system-wide features of ErbB signaling arise from nonlinear interaction among signaling elements, the properties of which appear quite different in context and in isolation.
The sbml model is available as supplemental material to the article and at http://www.cdpcenter.org/resources/models/chen-et-al-2008/ . It was slightly changed to make it valid SBML and to incorporate the step functions, described in the readme file and needed for inhibitor preincubation. the equilibration processes end at 1800 sec, so to reproduce the dynamics shown in the publication and supplemental material, only the time points after 1800 need to be considered. The parameter set is the hand fitted one used for Sfigure 3 in the supplemental materials. All species are in molecules, apart from HRG, EGF and Inh, which are in M.
The results shown in SFigure 3 can be calculated dividing the parameters ERK_PP , AKT_PP and ERB_B1_P_tot by ERK_t , AKT_t and EGFR_t , respectively. Somehow we did not find the right scaleing factor for the phosphorylated ErbB1 receptor. Therefore the model does only qualitatively reproduces the timecourses shown in the first row of Sfigure 3. (part 2 of 9)